A mathematical model

150. reaction150: KCaMcomplex_1_2_1_2 => 2 KCaM_1_2
   rate = Neuron * k2CaMKoff * KCaMcomplex_1_2_1_2
151. reaction151: 2 KCaM_2_0 => KCaMcomplex_2_0_2_0
   rate = Neuron * k2CaMKon * KCaM_2_0^2
152. reaction152: KCaMcomplex_2_0_2_0 => 2 KCaM_2_0
   rate = Neuron * k2CaMKoff * KCaMcomplex_2_0_2_0
153. reaction153: 2 KCaM_2_1 => KCaMcomplex_2_1_2_1
   rate = Neuron * k2CaMKon * KCaM_2_1^2
154. reaction154: KCaMcomplex_2_1_2_1 => 2 KCaM_2_1
   rate = Neuron * k2CaMKoff * KCaMcomplex_2_1_2_1
155. reaction155: 2 KCaM_2_2 => KCaMcomplex_2_2_2_2
   rate = Neuron * k2CaMKon * KCaM_2_2^2
156. reaction156: KCaMcomplex_2_2_2_2 => 2 KCaM_2_2
   rate = Neuron * k2CaMKoff * KCaMcomplex_2_2_2_2
157. reaction157: KCaMcomplex_0_0_0_1 => KCaM_0_1 + pKCaM_0_0
   rate = Neuron * KCaMcomplex_0_0_0_1 * kpCaM0
158. reaction158: KCaMcomplex_0_0_0_1 => KCaM_0_0 + pKCaM_0_1
   rate = Neuron * KCaMcomplex_0_0_0_1 * kpCaM1N
159. reaction159: KCaMcomplex_0_0_0_2 => KCaM_0_2 + pKCaM_0_0
   rate = Neuron * KCaMcomplex_0_0_0_2 * kpCaM0
160. reaction160: KCaMcomplex_0_0_0_2 => KCaM_0_0 + pKCaM_0_2
   rate = Neuron * KCaMcomplex_0_0_0_2 * kpCaM2N
161. reaction161: KCaMcomplex_0_0_1_0 => KCaM_1_0 + pKCaM_0_0
   rate = Neuron * KCaMcomplex_0_0_1_0 * kpCaM0
162. reaction162: KCaMcomplex_0_0_1_0 => KCaM_0_0 + pKCaM_1_0
   rate = Neuron * KCaMcomplex_0_0_1_0 * kpCaM1C
163. reaction163: KCaMcomplex_0_0_1_1 => KCaM_1_1 + pKCaM_0_0
   rate = Neuron * KCaMcomplex_0_0_1_1 * kpCaM0
164. reaction164: KCaMcomplex_0_0_1_1 => KCaM_0_0 + pKCaM_1_1
   rate = Neuron * KCaMcomplex_0_0_1_1 * kpCaM1C1N
165. reaction165: KCaMcomplex_0_0_1_2 => KCaM_1_2 + pKCaM_0_0
   rate = Neuron * KCaMcomplex_0_0_1_2 * kpCaM0
166. reaction166: KCaMcomplex_0_0_1_2 => KCaM_0_0 + pKCaM_1_2
   rate = Neuron * KCaMcomplex_0_0_1_2 * kpCaM1C2N
167. reaction167: KCaMcomplex_0_0_2_0 => KCaM_2_0 + pKCaM_0_0
   rate = Neuron * KCaMcomplex_0_0_2_0 * kpCaM0
168. reaction168: KCaMcomplex_0_0_2_0 => KCaM_0_0 + pKCaM_2_0
   rate = Neuron * KCaMcomplex_0_0_2_0 * kpCaM2C
169. reaction169: KCaMcomplex_0_0_2_1 => KCaM_2_1 + pKCaM_0_0
   rate = Neuron * KCaMcomplex_0_0_2_1 * kpCaM0
170. reaction170: KCaMcomplex_0_0_2_1 => KCaM_0_0 + pKCaM_2_1
   rate = Neuron * KCaMcomplex_0_0_2_1 * kpCaM2C1N
171. reaction171: KCaMcomplex_0_0_2_2 => KCaM_2_2 + pKCaM_0_0
   rate = Neuron * KCaMcomplex_0_0_2_2 * kpCaM0
172. reaction172: KCaMcomplex_0_0_2_2 => KCaM_0_0 + pKCaM_2_2
   rate = Neuron * KCaMcomplex_0_0_2_2 * kpCaM4
173. reaction173: KCaMcomplex_0_1_0_2 => KCaM_0_2 + pKCaM_0_1
   rate = Neuron * KCaMcomplex_0_1_0_2 * kpCaM1N
174. reaction174: KCaMcomplex_0_1_0_2 => KCaM_0_1 + pKCaM_0_2
   rate = Neuron * KCaMcomplex_0_1_0_2 * kpCaM2N
175. reaction175: KCaMcomplex_0_1_1_0 => KCaM_1_0 + pKCaM_0_1
   rate = Neuron * KCaMcomplex_0_1_1_0 * kpCaM1N
176. reaction176: KCaMcomplex_0_1_1_0 => KCaM_0_1 + pKCaM_1_0
   rate = Neuron * KCaMcomplex_0_1_1_0 * kpCaM1C
177. reaction177: KCaMcomplex_0_1_1_1 => KCaM_1_1 + pKCaM_0_1
   rate = Neuron * KCaMcomplex_0_1_1_1 * kpCaM1N
178. reaction178: KCaMcomplex_0_1_1_1 => KCaM_0_1 + pKCaM_1_1
   rate = Neuron * KCaMcomplex_0_1_1_1 * kpCaM1C1N
179. reaction179: KCaMcomplex_0_1_1_2 => KCaM_1_2 + pKCaM_0_1
   rate = Neuron * KCaMcomplex_0_1_1_2 * kpCaM1N
180. reaction180: KCaMcomplex_0_1_1_2 => KCaM_0_1 + pKCaM_1_2
   rate = Neuron * KCaMcomplex_0_1_1_2 * kpCaM1C2N
181. reaction181: KCaMcomplex_0_1_2_0 => KCaM_2_0 + pKCaM_0_1
   rate = Neuron * KCaMcomplex_0_1_2_0 * kpCaM1N
182. reaction182: KCaMcomplex_0_1_2_0 => KCaM_0_1 + pKCaM_2_0
   rate = Neuron * KCaMcomplex_0_1_2_0 * kpCaM2C
183. reaction183: KCaMcomplex_0_1_2_1 => KCaM_2_1 + pKCaM_0_1
   rate = Neuron * KCaMcomplex_0_1_2_1 * kpCaM1N
184. reaction184: KCaMcomplex_0_1_2_1 => KCaM_0_1 + pKCaM_2_1
   rate = Neuron * KCaMcomplex_0_1_2_1 * kpCaM2C1N
185. reaction185: KCaMcomplex_0_1_2_2 => KCaM_2_2 + pKCaM_0_1
   rate = Neuron * KCaMcomplex_0_1_2_2 * kpCaM1N
186. reaction186: KCaMcomplex_0_1_2_2 => KCaM_0_1 + pKCaM_2_2
   rate = Neuron * KCaMcomplex_0_1_2_2 * kpCaM4
187. reaction187: KCaMcomplex_0_2_1_0 => KCaM_1_0 + pKCaM_0_2
   rate = Neuron * KCaMcomplex_0_2_1_0 * kpCaM2N
188. reaction188: KCaMcomplex_0_2_1_0 => KCaM_0_2 + pKCaM_1_0
   rate = Neuron * KCaMcomplex_0_2_1_0 * kpCaM1C
189. reaction189: KCaMcomplex_0_2_1_1 => KCaM_1_1 + pKCaM_0_2
   rate = Neuron * KCaMcomplex_0_2_1_1 * kpCaM2N
190. reaction190: KCaMcomplex_0_2_1_1 => KCaM_0_2 + pKCaM_1_1
   rate = Neuron * KCaMcomplex_0_2_1_1 * kpCaM1C1N
191. reaction191: KCaMcomplex_0_2_1_2 => KCaM_1_2 + pKCaM_0_2
   rate = Neuron * KCaMcomplex_0_2_1_2 * kpCaM2N
192. reaction192: KCaMcomplex_0_2_1_2 => KCaM_0_2 + pKCaM_1_2
   rate = Neuron * KCaMcomplex_0_2_1_2 * kpCaM1C2N
193. reaction193: KCaMcomplex_0_2_2_0 => KCaM_2_0 + pKCaM_0_2
   rate = Neuron * KCaMcomplex_0_2_2_0 * kpCaM2N
194. reaction194: KCaMcomplex_0_2_2_0 => KCaM_0_2 + pKCaM_2_0
   rate = Neuron * KCaMcomplex_0_2_2_0 * kpCaM2C
195. reaction195: KCaMcomplex_0_2_2_1 => KCaM_2_1 + pKCaM_0_2
   rate = Neuron * KCaMcomplex_0_2_2_1 * kpCaM2N
196. reaction196: KCaMcomplex_0_2_2_1 => KCaM_0_2 + pKCaM_2_1
   rate = Neuron * KCaMcomplex_0_2_2_1 * kpCaM2C1N
197. reaction197: KCaMcomplex_0_2_2_2 => KCaM_2_2 + pKCaM_0_2
   rate = Neuron * KCaMcomplex_0_2_2_2 * kpCaM2N
198. reaction198: KCaMcomplex_0_2_2_2 => KCaM_0_2 + pKCaM_2_2
   rate = Neuron * KCaMcomplex_0_2_2_2 * kpCaM4
199. reaction199: KCaMcomplex_1_0_1_1 => KCaM_1_1 + pKCaM_1_0
   rate = Neuron * KCaMcomplex_1_0_1_1 * kpCaM1C
200. reaction200: KCaMcomplex_1_0_1_1 => KCaM_1_0 + pKCaM_1_1
   rate = Neuron * KCaMcomplex_1_0_1_1 * kpCaM1C1N
201. reaction201: KCaMcomplex_1_0_1_2 => KCaM_1_2 + pKCaM_1_0
   rate = Neuron * KCaMcomplex_1_0_1_2 * kpCaM1C
202. reaction202: KCaMcomplex_1_0_1_2 => KCaM_1_0 + pKCaM_1_2
   rate = Neuron * KCaMcomplex_1_0_1_2 * kpCaM1C2N
203. reaction203: KCaMcomplex_1_0_2_0 => KCaM_2_0 + pKCaM_1_0
   rate = Neuron * KCaMcomplex_1_0_2_0 * kpCaM1C
204. reaction204: KCaMcomplex_1_0_2_0 => KCaM_1_0 + pKCaM_2_0
   rate = Neuron * KCaMcomplex_1_0_2_0 * kpCaM2C
205. reaction205: KCaMcomplex_1_0_2_1 => KCaM_2_1 + pKCaM_1_0
   rate = Neuron * KCaMcomplex_1_0_2_1 * kpCaM1C
206. reaction206: KCaMcomplex_1_0_2_1 => KCaM_1_0 + pKCaM_2_1
   rate = Neuron * KCaMcomplex_1_0_2_1 * kpCaM2C1N
207. reaction207: KCaMcomplex_1_0_2_2 => KCaM_2_2 + pKCaM_1_0
   rate = Neuron * KCaMcomplex_1_0_2_2 * kpCaM1C
208. reaction208: KCaMcomplex_1_0_2_2 => KCaM_1_0 + pKCaM_2_2
   rate = Neuron * KCaMcomplex_1_0_2_2 * kpCaM4
209. reaction209: KCaMcomplex_1_1_1_2 => KCaM_1_2 + pKCaM_1_1
   rate = Neuron * KCaMcomplex_1_1_1_2 * kpCaM1C1N
210. reaction210: KCaMcomplex_1_1_1_2 => KCaM_1_1 + pKCaM_1_2
   rate = Neuron * KCaMcomplex_1_1_1_2 * kpCaM1C2N
211. reaction211: KCaMcomplex_1_1_2_0 => KCaM_2_0 + pKCaM_1_1
   rate = Neuron * KCaMcomplex_1_1_2_0 * kpCaM1C1N
212. reaction212: KCaMcomplex_1_1_2_0 => KCaM_1_1 + pKCaM_2_0
   rate = Neuron * KCaMcomplex_1_1_2_0 * kpCaM2C
213. reaction213: KCaMcomplex_1_1_2_1 => KCaM_2_1 + pKCaM_1_1
   rate = Neuron * KCaMcomplex_1_1_2_1 * kpCaM1C1N
214. reaction214: KCaMcomplex_1_1_2_1 => KCaM_1_1 + pKCaM_2_1
   rate = Neuron * KCaMcomplex_1_1_2_1 * kpCaM2C1N
215. reaction215: KCaMcomplex_1_1_2_2 => KCaM_2_2 + pKCaM_1_1
   rate = Neuron * KCaMcomplex_1_1_2_2 * kpCaM1C1N
216. reaction216: KCaMcomplex_1_1_2_2 => KCaM_1_1 + pKCaM_2_2
   rate = Neuron * KCaMcomplex_1_1_2_2 * kpCaM4
217. reaction217: KCaMcomplex_1_2_2_0 => KCaM_2_0 + pKCaM_1_2
   rate = Neuron * KCaMcomplex_1_2_2_0 * kpCaM1C2N
218. reaction218: KCaMcomplex_1_2_2_0 => KCaM_1_2 + pKCaM_2_0
   rate = Neuron * KCaMcomplex_1_2_2_0 * kpCaM2C
219. reaction219: KCaMcomplex_1_2_2_1 => KCaM_2_1 + pKCaM_1_2
   rate = Neuron * KCaMcomplex_1_2_2_1 * kpCaM1C2N
220. reaction220: KCaMcomplex_1_2_2_1 => KCaM_1_2 + pKCaM_2_1
   rate = Neuron * KCaMcomplex_1_2_2_1 * kpCaM2C1N
221. reaction221: KCaMcomplex_1_2_2_2 => KCaM_2_2 + pKCaM_1_2
   rate = Neuron * KCaMcomplex_1_2_2_2 * kpCaM1C2N
222. reaction222: KCaMcomplex_1_2_2_2 => KCaM_1_2 + pKCaM_2_2
   rate = Neuron * KCaMcomplex_1_2_2_2 * kpCaM4
223. reaction223: KCaMcomplex_2_0_2_1 => KCaM_2_1 + pKCaM_2_0
   rate = Neuron * KCaMcomplex_2_0_2_1 * kpCaM2C
224. reaction224: KCaMcomplex_2_0_2_1 => KCaM_2_0 + pKCaM_2_1
   rate = Neuron * KCaMcomplex_2_0_2_1 * kpCaM2C1N
225. reaction225: KCaMcomplex_2_0_2_2 => KCaM_2_2 + pKCaM_2_0
   rate = Neuron * KCaMcomplex_2_0_2_2 * kpCaM2C
226. reaction226: KCaMcomplex_2_0_2_2 => KCaM_2_0 + pKCaM_2_2
   rate = Neuron * KCaMcomplex_2_0_2_2 * kpCaM4
227. reaction227: KCaMcomplex_2_1_2_2 => KCaM_2_2 + pKCaM_2_1
   rate = Neuron * KCaMcomplex_2_1_2_2 * kpCaM2C1N
228. reaction228: KCaMcomplex_2_1_2_2 => KCaM_2_1 + pKCaM_2_2
   rate = Neuron * KCaMcomplex_2_1_2_2 * kpCaM4
229. reaction229: KCaMcomplex_0_0_0_0 => KCaM_0_0 + pKCaM_0_0
   rate = Neuron * KCaMcomplex_0_0_0_0 * kpCaM0
230. reaction230: KCaMcomplex_0_1_0_1 => KCaM_0_1 + pKCaM_0_1
   rate = Neuron * KCaMcomplex_0_1_0_1 * kpCaM1N
231. reaction231: KCaMcomplex_0_2_0_2 => KCaM_0_2 + pKCaM_0_2
   rate = Neuron * KCaMcomplex_0_2_0_2 * kpCaM2N
232. reaction232: KCaMcomplex_1_0_1_0 => KCaM_1_0 + pKCaM_1_0
   rate = Neuron * KCaMcomplex_1_0_1_0 * kpCaM1C
233. reaction233: KCaMcomplex_1_1_1_1 => KCaM_1_1 + pKCaM_1_1
   rate = Neuron * KCaMcomplex_1_1_1_1 * kpCaM1C1N
234. reaction234: KCaMcomplex_1_2_1_2 => KCaM_1_2 + pKCaM_1_2
   rate = Neuron * KCaMcomplex_1_2_1_2 * kpCaM1C2N
235. reaction235: KCaMcomplex_2_0_2_0 => KCaM_2_0 + pKCaM_2_0
   rate = Neuron * KCaMcomplex_2_0_2_0 * kpCaM2C
236. reaction236: KCaMcomplex_2_1_2_1 => KCaM_2_1 + pKCaM_2_1
   rate = Neuron * KCaMcomplex_2_1_2_1 * kpCaM2C1N
237. reaction237: KCaMcomplex_2_2_2_2 => KCaM_2_2 + pKCaM_2_2
   rate = Neuron * KCaMcomplex_2_2_2_2 * kpCaM4
238. reaction238: KCaM_0_0 + pKCaM_0_0 => pKCaMcomplex_0_0_0_0
   rate = Neuron * k2CaMKon * KCaM_0_0 * pKCaM_0_0
239. reaction239: pKCaMcomplex_0_0_0_0 => KCaM_0_0 + pKCaM_0_0
   rate = Neuron * k2CaMKoff * pKCaMcomplex_0_0_0_0
240. reaction240: KCaM_0_1 + pKCaM_0_0 => pKCaMcomplex_0_0_0_1
   rate = Neuron * k2CaMKon * KCaM_0_1 * pKCaM_0_0
241. reaction241: pKCaMcomplex_0_0_0_1 => KCaM_0_1 + pKCaM_0_0
   rate = Neuron * k2CaMKoff * pKCaMcomplex_0_0_0_1
242. reaction242: KCaM_0_2 + pKCaM_0_0 => pKCaMcomplex_0_0_0_2
   rate = Neuron * k2CaMKon * KCaM_0_2 * pKCaM_0_0
243. reaction243: pKCaMcomplex_0_0_0_2 => KCaM_0_2 + pKCaM_0_0
   rate = Neuron * k2CaMKoff * pKCaMcomplex_0_0_0_2
244. reaction244: KCaM_1_0 + pKCaM_0_0 => pKCaMcomplex_0_0_1_0
   rate = Neuron * k2CaMKon * KCaM_1_0 * pKCaM_0_0
245. reaction245: pKCaMcomplex_0_0_1_0 => KCaM_1_0 + pKCaM_0_0
   rate = Neuron * k2CaMKoff * pKCaMcomplex_0_0_1_0
246. reaction246: KCaM_1_1 + pKCaM_0_0 => pKCaMcomplex_0_0_1_1
   rate = Neuron * k2CaMKon * KCaM_1_1 * pKCaM_0_0
247. reaction247: pKCaMcomplex_0_0_1_1 => KCaM_1_1 + pKCaM_0_0
   rate = Neuron * k2CaMKoff * pKCaMcomplex_0_0_1_1
248. reaction248: KCaM_1_2 + pKCaM_0_0 => pKCaMcomplex_0_0_1_2
   rate = Neuron * k2CaMKon * KCaM_1_2 * pKCaM_0_0
249. reaction249: pKCaMcomplex_0_0_1_2 => KCaM_1_2 + pKCaM_0_0
   rate = Neuron * k2CaMKoff * pKCaMcomplex_0_0_1_2
250. reaction250: KCaM_2_0 + pKCaM_0_0 => pKCaMcomplex_0_0_2_0
   rate = Neuron * k2CaMKon * KCaM_2_0 * pKCaM_0_0
251. reaction251: pKCaMcomplex_0_0_2_0 => KCaM_2_0 + pKCaM_0_0
   rate = Neuron * k2CaMKoff * pKCaMcomplex_0_0_2_0
252. reaction252: KCaM_2_1 + pKCaM_0_0 => pKCaMcomplex_0_0_2_1
   rate = Neuron * k2CaMKon * KCaM_2_1 * pKCaM_0_0
253. reaction253: pKCaMcomplex_0_0_2_1 => KCaM_2_1 + pKCaM_0_0
   rate = Neuron * k2CaMKoff * pKCaMcomplex_0_0_2_1
254. reaction254: KCaM_2_2 + pKCaM_0_0 => pKCaMcomplex_0_0_2_2
   rate = Neuron * k2CaMKon * KCaM_2_2 * pKCaM_0_0
255. reaction255: pKCaMcomplex_0_0_2_2 => KCaM_2_2 + pKCaM_0_0
   rate = Neuron * k2CaMKoff * pKCaMcomplex_0_0_2_2
256. reaction256: KCaM_0_0 + pKCaM_0_1 => pKCaMcomplex_0_1_0_0
   rate = Neuron * k2CaMKon * KCaM_0_0 * pKCaM_0_1
257. reaction257: pKCaMcomplex_0_1_0_0 => KCaM_0_0 + pKCaM_0_1
   rate = Neuron * k2CaMKoff * pKCaMcomplex_0_1_0_0
258. reaction258: KCaM_0_1 + pKCaM_0_1 => pKCaMcomplex_0_1_0_1
   rate = Neuron * k2CaMKon * KCaM_0_1 * pKCaM_0_1
259. reaction259: pKCaMcomplex_0_1_0_1 => KCaM_0_1 + pKCaM_0_1
   rate = Neuron * k2CaMKoff * pKCaMcomplex_0_1_0_1
260. reaction260: KCaM_0_2 + pKCaM_0_1 => pKCaMcomplex_0_1_0_2
   rate = Neuron * k2CaMKon * KCaM_0_2 * pKCaM_0_1
261. reaction261: pKCaMcomplex_0_1_0_2 => KCaM_0_2 + pKCaM_0_1
   rate = Neuron * k2CaMKoff * pKCaMcomplex_0_1_0_2
262. reaction262: KCaM_1_0 + pKCaM_0_1 => pKCaMcomplex_0_1_1_0
   rate = Neuron * k2CaMKon * KCaM_1_0 * pKCaM_0_1
263. reaction263: pKCaMcomplex_0_1_1_0 => KCaM_1_0 + pKCaM_0_1
   rate = Neuron * k2CaMKoff * pKCaMcomplex_0_1_1_0
264. reaction264: KCaM_1_1 + pKCaM_0_1 => pKCaMcomplex_0_1_1_1
   rate = Neuron * k2CaMKon * KCaM_1_1 * pKCaM_0_1
265. reaction265: pKCaMcomplex_0_1_1_1 => KCaM_1_1 + pKCaM_0_1
   rate = Neuron * k2CaMKoff * pKCaMcomplex_0_1_1_1
266. reaction266: KCaM_1_2 + pKCaM_0_1 => pKCaMcomplex_0_1_1_2
   rate = Neuron * k2CaMKon * KCaM_1_2 * pKCaM_0_1
267. reaction267: pKCaMcomplex_0_1_1_2 => KCaM_1_2 + pKCaM_0_1
   rate = Neuron * k2CaMKoff * pKCaMcomplex_0_1_1_2
268. reaction268: KCaM_2_0 + pKCaM_0_1 => pKCaMcomplex_0_1_2_0
   rate = Neuron * k2CaMKon * KCaM_2_0 * pKCaM_0_1
269. reaction269: pKCaMcomplex_0_1_2_0 => KCaM_2_0 + pKCaM_0_1
   rate = Neuron * k2CaMKoff * pKCaMcomplex_0_1_2_0
270. reaction270: KCaM_2_1 + pKCaM_0_1 => pKCaMcomplex_0_1_2_1
   rate = Neuron * k2CaMKon * KCaM_2_1 * pKCaM_0_1
271. reaction271: pKCaMcomplex_0_1_2_1 => KCaM_2_1 + pKCaM_0_1
   rate = Neuron * k2CaMKoff * pKCaMcomplex_0_1_2_1
272. reaction272: KCaM_2_2 + pKCaM_0_1 => pKCaMcomplex_0_1_2_2
   rate = Neuron * k2CaMKon * KCaM_2_2 * pKCaM_0_1
273. reaction273: pKCaMcomplex_0_1_2_2 => KCaM_2_2 + pKCaM_0_1
   rate = Neuron * k2CaMKoff * pKCaMcomplex_0_1_2_2
274. reaction274: KCaM_0_0 + pKCaM_0_2 => pKCaMcomplex_0_2_0_0
   rate = Neuron * k2CaMKon * KCaM_0_0 * pKCaM_0_2
275. reaction275: pKCaMcomplex_0_2_0_0 => KCaM_0_0 + pKCaM_0_2
   rate = Neuron * k2CaMKoff * pKCaMcomplex_0_2_0_0
276. reaction276: KCaM_0_1 + pKCaM_0_2 => pKCaMcomplex_0_2_0_1
   rate = Neuron * k2CaMKon * KCaM_0_1 * pKCaM_0_2
277. reaction277: pKCaMcomplex_0_2_0_1 => KCaM_0_1 + pKCaM_0_2
   rate = Neuron * k2CaMKoff * pKCaMcomplex_0_2_0_1
278. reaction278: KCaM_0_2 + pKCaM_0_2 => pKCaMcomplex_0_2_0_2
   rate = Neuron * k2CaMKon * KCaM_0_2 * pKCaM_0_2
279. reaction279: pKCaMcomplex_0_2_0_2 => KCaM_0_2 + pKCaM_0_2
   rate = Neuron * k2CaMKoff * pKCaMcomplex_0_2_0_2
280. reaction280: KCaM_1_0 + pKCaM_0_2 => pKCaMcomplex_0_2_1_0
   rate = Neuron * k2CaMKon * KCaM_1_0 * pKCaM_0_2
281. reaction281: pKCaMcomplex_0_2_1_0 => KCaM_1_0 + pKCaM_0_2
   rate = Neuron * k2CaMKoff * pKCaMcomplex_0_2_1_0
282. reaction282: KCaM_1_1 + pKCaM_0_2 => pKCaMcomplex_0_2_1_1
   rate = Neuron * k2CaMKon * KCaM_1_1 * pKCaM_0_2
283. reaction283: pKCaMcomplex_0_2_1_1 => KCaM_1_1 + pKCaM_0_2
   rate = Neuron * k2CaMKoff * pKCaMcomplex_0_2_1_1
284. reaction284: KCaM_1_2 + pKCaM_0_2 => pKCaMcomplex_0_2_1_2
   rate = Neuron * k2CaMKon * KCaM_1_2 * pKCaM_0_2
285. reaction285: pKCaMcomplex_0_2_1_2 => KCaM_1_2 + pKCaM_0_2
   rate = Neuron * k2CaMKoff * pKCaMcomplex_0_2_1_2
286. reaction286: KCaM_2_0 + pKCaM_0_2 => pKCaMcomplex_0_2_2_0
   rate = Neuron * k2CaMKon * KCaM_2_0 * pKCaM_0_2
287. reaction287: pKCaMcomplex_0_2_2_0 => KCaM_2_0 + pKCaM_0_2
   rate = Neuron * k2CaMKoff * pKCaMcomplex_0_2_2_0
288. reaction288: KCaM_2_1 + pKCaM_0_2 => pKCaMcomplex_0_2_2_1
   rate = Neuron * k2CaMKon * KCaM_2_1 * pKCaM_0_2
289. reaction289: pKCaMcomplex_0_2_2_1 => KCaM_2_1 + pKCaM_0_2
   rate = Neuron * k2CaMKoff * pKCaMcomplex_0_2_2_1
290. reaction290: KCaM_2_2 + pKCaM_0_2 => pKCaMcomplex_0_2_2_2
   rate = Neuron * k2CaMKon * KCaM_2_2 * pKCaM_0_2
291. reaction291: pKCaMcomplex_0_2_2_2 => KCaM_2_2 + pKCaM_0_2
   rate = Neuron * k2CaMKoff * pKCaMcomplex_0_2_2_2
292. reaction292: KCaM_0_0 + pKCaM_1_0 => pKCaMcomplex_1_0_0_0
   rate = Neuron * k2CaMKon * KCaM_0_0 * pKCaM_1_0
293. reaction293: pKCaMcomplex_1_0_0_0 => KCaM_0_0 + pKCaM_1_0
   rate = Neuron * k2CaMKoff * pKCaMcomplex_1_0_0_0
294. reaction294: KCaM_0_1 + pKCaM_1_0 => pKCaMcomplex_1_0_0_1
   rate = Neuron * k2CaMKon * KCaM_0_1 * pKCaM_1_0
295. reaction295: pKCaMcomplex_1_0_0_1 => KCaM_0_1 + pKCaM_1_0
   rate = Neuron * k2CaMKoff * pKCaMcomplex_1_0_0_1
296. reaction296: KCaM_0_2 + pKCaM_1_0 => pKCaMcomplex_1_0_0_2
   rate = Neuron * k2CaMKon * KCaM_0_2 * pKCaM_1_0
297. reaction297: pKCaMcomplex_1_0_0_2 => KCaM_0_2 + pKCaM_1_0
   rate = Neuron * k2CaMKoff * pKCaMcomplex_1_0_0_2
298. reaction298: KCaM_1_0 + pKCaM_1_0 => pKCaMcomplex_1_0_1_0
   rate = Neuron * k2CaMKon * KCaM_1_0 * pKCaM_1_0
299. reaction299: pKCaMcomplex_1_0_1_0 => KCaM_1_0 + pKCaM_1_0
   rate = Neuron * k2CaMKoff * pKCaMcomplex_1_0_1_0
300. reaction300: KCaM_1_1 + pKCaM_1_0 => pKCaMcomplex_1_0_1_1
   rate = Neuron * k2CaMKon * KCaM_1_1 * pKCaM_1_0
301. reaction301: pKCaMcomplex_1_0_1_1 => KCaM_1_1 + pKCaM_1_0
   rate = Neuron * k2CaMKoff * pKCaMcomplex_1_0_1_1
302. reaction302: KCaM_1_2 + pKCaM_1_0 => pKCaMcomplex_1_0_1_2
   rate = Neuron * k2CaMKon * KCaM_1_2 * pKCaM_1_0
303. reaction303: pKCaMcomplex_1_0_1_2 => KCaM_1_2 + pKCaM_1_0
   rate = Neuron * k2CaMKoff * pKCaMcomplex_1_0_1_2
304. reaction304: KCaM_2_0 + pKCaM_1_0 => pKCaMcomplex_1_0_2_0
   rate = Neuron * k2CaMKon * KCaM_2_0 * pKCaM_1_0
305. reaction305: pKCaMcomplex_1_0_2_0 => KCaM_2_0 + pKCaM_1_0
   rate = Neuron * k2CaMKoff * pKCaMcomplex_1_0_2_0
306. reaction306: KCaM_2_1 + pKCaM_1_0 => pKCaMcomplex_1_0_2_1
   rate = Neuron * k2CaMKon * KCaM_2_1 * pKCaM_1_0
307. reaction307: pKCaMcomplex_1_0_2_1 => KCaM_2_1 + pKCaM_1_0
   rate = Neuron * k2CaMKoff * pKCaMcomplex_1_0_2_1
308. reaction308: KCaM_2_2 + pKCaM_1_0 => pKCaMcomplex_1_0_2_2
   rate = Neuron * k2CaMKon * KCaM_2_2 * pKCaM_1_0
309. reaction309: pKCaMcomplex_1_0_2_2 => KCaM_2_2 + pKCaM_1_0
   rate = Neuron * k2CaMKoff * pKCaMcomplex_1_0_2_2
310. reaction310: KCaM_0_0 + pKCaM_1_1 => pKCaMcomplex_1_1_0_0
   rate = Neuron * k2CaMKon * KCaM_0_0 * pKCaM_1_1
311. reaction311: pKCaMcomplex_1_1_0_0 => KCaM_0_0 + pKCaM_1_1
   rate = Neuron * k2CaMKoff * pKCaMcomplex_1_1_0_0
312. reaction312: KCaM_0_1 + pKCaM_1_1 => pKCaMcomplex_1_1_0_1
   rate = Neuron * k2CaMKon * KCaM_0_1 * pKCaM_1_1
313. reaction313: pKCaMcomplex_1_1_0_1 => KCaM_0_1 + pKCaM_1_1
   rate = Neuron * k2CaMKoff * pKCaMcomplex_1_1_0_1
314. reaction314: KCaM_0_2 + pKCaM_1_1 => pKCaMcomplex_1_1_0_2
   rate = Neuron * k2CaMKon * KCaM_0_2 * pKCaM_1_1
315. reaction315: pKCaMcomplex_1_1_0_2 => KCaM_0_2 + pKCaM_1_1
   rate = Neuron * k2CaMKoff * pKCaMcomplex_1_1_0_2
316. reaction316: KCaM_1_0 + pKCaM_1_1 => pKCaMcomplex_1_1_1_0
   rate = Neuron * k2CaMKon * KCaM_1_0 * pKCaM_1_1
317. reaction317: pKCaMcomplex_1_1_1_0 => KCaM_1_0 + pKCaM_1_1
   rate = Neuron * k2CaMKoff * pKCaMcomplex_1_1_1_0
318. reaction318: KCaM_1_1 + pKCaM_1_1 => pKCaMcomplex_1_1_1_1
   rate = Neuron * k2CaMKon * KCaM_1_1 * pKCaM_1_1
319. reaction319: pKCaMcomplex_1_1_1_1 => KCaM_1_1 + pKCaM_1_1
   rate = Neuron * k2CaMKoff * pKCaMcomplex_1_1_1_1
320. reaction320: KCaM_1_2 + pKCaM_1_1 => pKCaMcomplex_1_1_1_2
   rate = Neuron * k2CaMKon * KCaM_1_2 * pKCaM_1_1
321. reaction321: pKCaMcomplex_1_1_1_2 => KCaM_1_2 + pKCaM_1_1
   rate = Neuron * k2CaMKoff * pKCaMcomplex_1_1_1_2

This is Pepke2010_Full_Ca2/CaM_mCaMKII (BioModels MODEL1001150000).

Publication: PMID 20168991

This the full model from the article:
A dynamic model of interactions of Ca2+, calmodulin, and catalytic subunits of Ca2+/calmodulin-dependent protein kinase II.
Pepke S, Kinzer-Ursem T, Mihalas S, Kennedy MB. PLoS Comput Biol 2010 Feb 12;6(2):e1000675. PMID: 20168991 , doi: 10.1371/journal.pcbi.1000675 ;
Abstract:
During the acquisition of memories, influx of Ca2+ into the postsynaptic spine through the pores of activated N-methyl-D-aspartate-type glutamate receptors triggers processes that change the strength of excitatory synapses. The pattern of Ca2+influx during the first few seconds of activity is interpreted within the Ca2+-dependent signaling network such that synaptic strength is eventually either potentiated or depressed. Many of the critical signaling enzymes that control synaptic plasticity,including Ca2+/calmodulin-dependent protein kinase II (CaMKII), are regulated by calmodulin, a small protein that can bindup to 4 Ca2+ ions. As a first step toward clarifying how the Ca2+-signaling network decides between potentiation or depression, we have created a kinetic model of the interactions of Ca2+, calmodulin, and CaMKII that represents our best understanding of the dynamics of these interactions under conditions that resemble those in a postsynaptic spine. We constrained parameters of the model from data in the literature, or from our own measurements, and then predicted time courses of activation and autophosphorylation of CaMKII under a variety of conditions. Simulations showed that species of calmodulin with fewer than four bound Ca2+ play a significant role in activation of CaMKII in the physiological regime,supporting the notion that processing of Ca2+ signals in a spine involves competition among target enzymes for binding to unsaturated species of CaM in an environment in which the concentration of Ca2+ is fluctuating rapidly. Indeed, we showed that dependence of activation on the frequency of Ca2+ transients arises from the kinetics of interaction of fluctuating Ca2+with calmodulin/CaMKII complexes. We used parameter sensitivity analysis to identify which parameters will be most beneficial to measure more carefully to improve the accuracy of predictions. This model provides a quantitative base from which to build more complex dynamic models of postsynaptic signal transduction during learning.
The nomenclature of the different Calmodulin forms in th emodel differs from the description in the article. The C and N terminal Ca 2+ binding sites are described by the numbers at each species name, with the first entry indicating the number of Ca 2+ ions bound to the C and the second the ones bound on the N terminal sites. In complexes with two CaM, the four numbers at the end indicate _C_N_C_N.
For example: CaM1N2C in the article is CaM_2_1 in the model, CaM4 is CaM_2_2 and KCaMcomplex_0_1_1_2 stands for CaMKII bound to CaM1C and CaM2N1C .
This is a Systems Biology Markup Language (SBML) file, originally generated by MathSBML 2.9.0 [8-Oct-2008] 15-Jan-2010 13:13:32 (GMT-07:60). SBML is a form of XML, and most XML files will not display properly in an internet browser. To view the contents of an XML file use the "Page Source" or equivalent button on you browser. (part 2 of 3)